Relations of Homo sapiens DEFB105A in Comparative Toxicogenomics Database, through Pathway Commons
Pathway Commons computed the links between genes from records about chemicals. Many just mean that two genes share a chemical or a treatment in the cited papers.

DEFB105A is affected by CGP 52608 [PMID 28238834]; aflatoxin B1 [PMID 27153756].
DEFB105A is in a complex with RORA.